Cellular Functions of Transient Receptor Potential channels
Cellular Functions of Transient Receptor Potential channels. Daniela Dadon, et al. Int J Biochem Cell Biol. ;42(9):1430-1445. PMC2910227, F3

Ligand binds to the G protein coupled receptor (GPCR) to recruit phospholipase C (PLC) which generate both diacylglycerol (DAG) and inositol-1,4,5-trisphosphate (Ins(1,4,5)P3). The production of Ins(1,4,5)P3 is maintained by the phosphatidylinositol-3-OH kinase (PI(3)K) pathway, which generates phosphatidylinositol- 3,4,5-trisphosphate (PtdIns(3,4,5)P3). This stimulates the non-receptor tyrosine kinase Btk which, in turn, phosphorylates and activates PLC. Ins(1,4,5)P3 releases Ca2+ from the endoplasmic reticulum (ER) through the Ins(1,4,5)P3 receptor (InsP3R1). Emptying of this store activates store-operated channels (SOCs). The latter are kept open by potassium channels, which hyperpolarize the membrane, and by mitochondria, which reduce the negative feedback effect of Ca2+ on the SOCs. PLC also activates TRP channels (TRP) via production of DAG and InsP3R further enhancing cellular Ca2+ elevation. Ca2+ initiates the proliferative response by stimulating various transcription factors such as NF-κB, NF-AT and CREB. The stimulatory action of Ca2+ on the calmodulin (CAM)–calcineurin (CN) complex that dephosphorylates NF-AT is inhibited by the immunosuppressants cyclosporin A (CsA) and FK506. (PtdIns(4,5)P2, phosphatidylinositol-4,5-bisphosphate; PKC, protein kinase C; IKB, inhibitor of NF-κB; P, phosphate). Ligand binding to receptor tyrosine kinase (TYK) facilitates phosphorylation of STAT (pSTAT), which translocates to the nucleus and induces expression of the transcription factor c-jun.The figure was modified from ()

Automatic matches of the figure's words to Homo sapiens gene names (unchecked): INSR, BTK, PTEN
